The Bionic Ion Pair Receptor Nanochannel (BIPR-NC) Family (TC 1.D.219)
============================================================

Transporter Classification Database family. Class 1: Channels/Pores; subclass 1.D: Non-Ribosomally Synthesized Channels.

The Bionic Ion Pair Receptor Nanochannel (BIPR-NC) Family Inspired by ion pair cotransport channels in biological systems, a bionic nanochannel modified with lithium ion pair receptors was constructed for selective transport and enrichment of lithium ions (Li+) (Li et al. 2023). NH2-pillar[5]arene (NP5) was chosen as an ion pair receptor, and the theoretical simulation and NMR titration experiments illustrated that NP5 has good affinity for the ion pair of LiCl through a strong host-guest interaction at the molecular level. Due to the confinement effect and ion pair cooperation recognition, an NP5-based receptor was introduced into an artificial PET nanochannel. An I-V test indicated that the NP5 channel realized the highly selective recognition for Li+. Transmembrane transport and COMSOL simulation experiments showed that the NP5 channel achieved the transport and enrichment of Li+ through the cooperative interaction between NP5 and LiCl. The receptor solution of the transmembrane transport of LiCl in the NP5 channel was used to cultivate wheat seedlings, which promoted their growth. This nanochannel based on the ion pair recognition may be useful for practical applications like metal ion extraction, enrichment, and recycle (Li et al. 2023).